Target: CHAT
Organism: Homo sapiens
Identifier: P28329
Protein name: Choline O-acetyltransferase

Regulation collected from pathway and interaction resources:
- PRKCA (Protein kinase C alpha type) activates CHAT [HPRD, HPRD-phos, PhosphoPoint, PhosphoSite, SIGNOR, iPTMnet; PMID 10861222, 12486117, 15381704]
- CAMK2A (Calcium/calmodulin-dependent protein kinase type II subunit alpha) activates CHAT [HPRD, HPRD-phos, PhosphoPoint, PhosphoSite, SIGNOR, iPTMnet; PMID 10861222, 12486117]
- PRKCB (Protein kinase C beta type) activates CHAT [HPRD, PhosphoPoint, PhosphoSite, SIGNOR, iPTMnet; PMID 15381704, 12486117]
- PRKCZ (Protein kinase C zeta type) activates CHAT [HPRD, PhosphoPoint, PhosphoSite, SIGNOR, iPTMnet; PMID 15381704, 12486117]
- CAMK2G (Calcium/calmodulin-dependent protein kinase type II subunit gamma) activates CHAT [HPRD, HPRD-phos, PhosphoPoint, PhosphoSite, SIGNOR, iPTMnet; PMID 12486117]
- PRKCD (Protein kinase C delta type) activates CHAT [HPRD, PhosphoPoint, PhosphoSite, SIGNOR, iPTMnet; PMID 15381704]
- PRKCE (Protein kinase C epsilon type) activates CHAT [HPRD, PhosphoPoint, PhosphoSite, SIGNOR, iPTMnet; PMID 15381704]
- PRKCG (Protein kinase C gamma type) activates CHAT [HPRD, PhosphoPoint, PhosphoSite, SIGNOR, iPTMnet; PMID 15381704]
- Signalling regulators without a cited paper, each inhibits CHAT: A2M [Wang]
- Signalling regulators without a cited paper, each activates CHAT: BDNF, CNTF, FGF2, GAL, IL2, SUCLA2, TRH [Wang]
- ESR1 (Estrogen receptor) induces transcription of CHAT [PAZAR, TRRUST, DoRothEA confidence A; PMID 10037443]
- ESR2 (Estrogen receptor beta) induces transcription of CHAT [TRRUST, DoRothEA confidence D; PMID 10037443]
- REST (RE1-silencing transcription factor) represses transcription of CHAT [ENCODE-proximal, ExTRI, NTNU.Curated, ReMap, DoRothEA confidence D; PMID 8969196]
- STAT1 (Signal transducer and activator of transcription 1-alpha/beta) induces transcription of CHAT [GEREDB, TRRUST, DoRothEA confidence D; PMID 12425940]
- Small molecules without a cited paper, each acts on CHAT: 5743 [CancerDrugsDB]
- Phosphorylation at Thr255 by PRKCB [KEA, PhosphoSite; PMID 15381704]; PRKCA [KEA, PhosphoSite; PMID 15381704]; PRKCG [KEA, PhosphoSite; PMID 15381704]
- Phosphorylation at Ser346 by PRKCB [KEA, PhosphoSite; PMID 15381704]; PRKCA [KEA, PhosphoSite; PMID 15381704]; PRKCG [KEA, PhosphoSite; PMID 15381704]
- Phosphorylation at Ser347 by PRKCB [KEA, PhosphoSite; PMID 15381704]; PRKCA [KEA, PhosphoSite; PMID 15381704]; PRKCG [KEA, PhosphoSite; PMID 15381704]
- Phosphorylation at Thr373 by PRKCB [HPRD, KEA, PhosphoSite, SIGNOR; PMID 15381704, 12486117]; PRKCA [HPRD, KEA, PhosphoSite, SIGNOR; PMID 15381704]; PRKCG [HPRD, KEA, PhosphoSite, SIGNOR; PMID 15381704]
- Phosphorylation at Ser440 by PRKCA [HPRD, KEA, PhosphoSite; PMID 10861222, 12486117, 15381704]; PRKCB [KEA, PhosphoSite; PMID 15381704]; PRKCZ [KEA, PhosphoSite; PMID 15381704]; PRKCG [KEA, PhosphoSite; PMID 15381704]; PRKCE [KEA, PhosphoSite; PMID 15381704]; PRKCD [KEA, PhosphoSite; PMID 15381704]
- Phosphorylation at Thr456 by CAMK2A [HPRD, KEA, PhosphoSite; PMID 10861222, 12486117]; CAMK2G [HPRD, KEA; PMID 12486117]
- Phosphorylation at Ser464 by PRKCB [HPRD, KEA, PhosphoSite, SIGNOR; PMID 15381704]; PRKCA [HPRD, KEA, PhosphoSite, SIGNOR; PMID 15381704]; PRKCG [HPRD, KEA, PhosphoSite, SIGNOR; PMID 15381704]; PRKCE [SIGNOR; PMID 15381704]
- Phosphorylation at Ser465 by PRKCB [HPRD, KEA, PhosphoSite, SIGNOR; PMID 15381704]; PRKCA [HPRD, KEA, PhosphoSite, SIGNOR; PMID 15381704]; PRKCG [HPRD, KEA, PhosphoSite, SIGNOR; PMID 15381704]; PRKCE [SIGNOR; PMID 15381704]
- Phosphorylation at Ser476 by PRKCB [KEA, PhosphoSite; PMID 15381704]; PRKCZ [KEA, PhosphoSite; PMID 15381704]; PRKCA [KEA, PhosphoSite; PMID 15381704]; PRKCG [KEA, PhosphoSite; PMID 15381704]; PRKCE [KEA, PhosphoSite; PMID 15381704]; PRKCD [KEA, PhosphoSite; PMID 15381704]
- Phosphorylation at Ser558 by PRKCA [HPRD, KEA, PhosphoSite, SIGNOR; PMID 10861222, 12486117, 15381704]; PRKCB [HPRD, KEA, PhosphoSite, SIGNOR; PMID 15381704]; PRKCZ [HPRD, KEA, PhosphoSite, SIGNOR; PMID 15381704]; PRKCG [HPRD, KEA, PhosphoSite, SIGNOR; PMID 15381704]; PRKCE [HPRD, KEA, PhosphoSite, SIGNOR; PMID 15381704]; PRKCD [HPRD, KEA, PhosphoSite, SIGNOR; PMID 15381704]
- Phosphorylation at Thr574 by CAMK2A [HPRD, KEA, PhosphoSite, SIGNOR; PMID 10861222, 12486117]; CAMK2G [HPRD, KEA, PhosphoSite, SIGNOR; PMID 12486117]
- Phosphorylation at Ser594 by PRKCB [HPRD, KEA, PhosphoSite, SIGNOR; PMID 15381704]; PRKCZ [HPRD, KEA, PhosphoSite, SIGNOR; PMID 15381704]; PRKCA [HPRD, KEA, PhosphoSite, SIGNOR; PMID 15381704]; PRKCG [HPRD, KEA, PhosphoSite, SIGNOR; PMID 15381704]; PRKCE [HPRD, KEA, PhosphoSite, SIGNOR; PMID 15381704]; PRKCD [HPRD, KEA, PhosphoSite, SIGNOR; PMID 15381704]

Intercellular roles and location: extracellular, intracellular, receptor